Drug: Renzapride (INN)
KEGG drug D06396

## Properties
  Formula: C16H22ClN3O2
  Exact mass: 323.1401
  Mol weight: 323.82

## Efficacy
  Anti-emetic, Prokinetic

## Targets
  HTR4
  HTR3

## Pathways of the targets
  Neuroactive ligand-receptor interaction (hsa04080)
  Serotonergic synapse (hsa04726)

## Class
  Gastrointestinal agent
  DG01763  Propulsive
  DG01489  5-HT3-receptor antagonist
  DG01762  Antiemetic
  DG01783  Benzamide type antiemetic

## Classification
  Drug groups > Gastrointestinal agent > DG01763  Propulsive
  Drug groups > Gastrointestinal agent > DG01489  5-HT3-receptor antagonist
  Drug groups > Gastrointestinal agent > DG01762  Antiemetic > DG01783  Benzamide type antiemetic
  Target-based classification of drugs > G Protein-coupled receptors > Rhodopsin family > Serotonin > HTR4
  Target-based classification of drugs > Ion channels > Ligand-gated ion channels > Serotonin > HTR3

## Cross-references
  CAS: 112727-80-7
  PubChem: 47208053
  LigandBox: D06396
  J-GLOBAL: J367.735D
